MNXR154188: reaction in the MetaNetX namespace

Reaction: acetoacetyl-CoA + CoA = acetyl-CoA
Not balanced or not checked.
Compounds:
- acetoacetyl-CoA (MNXM1103802; chebi:57286), C25H36N7O18P3S, charge -4, SMILES CC(=O)CC(=O)SCCNC(=O)CCNC(=O)[C@H](O)C(C)(C)COP(=O)([O-])OP(=O)([O-])OC[C@H]1O[C@@H](N2C=NC3=C2N=CN=C3N)[C@H](O)[C@@H]1OP(=O)([O-])[O-]
- CoA (MNXM727276; chebi:57287), C21H32N7O16P3S, charge -4, SMILES CC(C)(COP(=O)([O-])OP(=O)([O-])OC[C@H]1O[C@@H](N2C=NC3=C2N=CN=C3N)[C@H](O)[C@@H]1OP(=O)([O-])[O-])[C@@H](O)C(=O)NCCC(=O)NCCS
- acetyl-CoA (MNXM1104266; chebi:57288), C23H34N7O17P3S, charge -4, SMILES CC(=O)SCCNC(=O)CCNC(=O)[C@H](O)C(C)(C)COP(=O)([O-])OP(=O)([O-])OC[C@H]1O[C@@H](N2C=NC3=C2N=CN=C3N)[C@H](O)[C@@H]1OP(=O)([O-])[O-]

The same reaction in each source database:
- BiGG ACCOAS: Acetyl-CoA = Acetoacetyl-CoA + Coenzyme A
